MNXR112393: 6'''-deamino-6'''-hydroxyneomycin-C:oxygen 6'''-oxidoreductase

Reaction: 6'''-deamino-6'''-oxoneomycin C + H2O2 = 6'''-deamino-6'''-hydroxyneomycin C + O2
Mass and charge balanced.
EC numbers: 1.1.3.-; 1.1.3.44 (6'''-hydroxyneomycin C oxidase)

The same reaction in each source database:
- KEGG R08902 (6'''-deamino-6'''-hydroxyneomycin-C:oxygen 6'''-oxidoreductase): 6'''-Deamino-6'''-hydroxyneomycin C + Oxygen <=> 6'''-Deamino-6'''-oxoneomycin C + Hydrogen peroxide
- MetaCyc RXN-13174: 6'''-deamino-6'''-hydroxyneomycin C + dioxygen => 6'''-deamino-6'''-oxoneomycin C + hydrogen peroxide
- Rhea 34047: 6'''-deamino-6'''-hydroxyneomycin C + O2 = 6'''-deamino-6'''-oxoneomycin C + H2O2
- ModelSEED rxn15856 (6'''-deamino-6'''-hydroxyneomycin C:oxygen oxidoreductase; 6'''-hydroxyneomycin C oxidase; R08902): O2 + 6'''-Deamino-6'''-hydroxyneomycin C = H2O2 + 6'''-Deamino-6'''-dehydro-6'''-oxoneomycin C
